# ced-3-ced-4 caspase complex
Organism: Caenorhabditis elegans
Complex Portal accession: CPX-1360
Assembly: Heterodecamer

Cysteine protease complex that plays a major role in programmed cell death (apoptosis). In healthy cells, ced-4 is sequestered and inhibited within the ced-9-ced-4 complex (CPX-399). In response to cell death signals, egl-1 binds to and directly inhibits the activity of ced-9, releasing the cell death activator ced-4 from the ced-9-ced-4 complex (CPX-399). The released ced-4 dimer oligomerizes to form the ced-4 apoptosome and interacts with the ced-3 zymogen to form the ced-3-ced-4 complex. ced-4 interaction with ced-3 induces both the autoproteolytic cleavage of the ced-3 zymogen and caspase activity of the mature ced-3 caspase.

Properties: ced-3 interacts with octameric ced-4 (two ced-3 zymogens per one ced-4 octamer). Processed ced-3 also interacts with ced-4 octamer to form a stable holoenzyme. The funnel-shaped ced-4 apoptosome is a tetramer of dimers organized into three layers of ring structure. Octameric ced-4 binds to the L2 loop fragment of ced-3, whilst residues of ced-3 interact with a shallow surface pocket within the funnel-shaped structure of the ced-4 octamer.

Gene Ontology: cysteine-type endopeptidase activity (GO:0004197); caspase complex (GO:0008303)

Components:
ced-4 (Cell death protein 4, UniProt P30429), 8 copies
ced-3 (Cell death protein 3, UniProt P42573), 2 copies

EC: 3.4.22.60
PDB structures: 4M9S, 4M9X, 4M9Y, 4M9Z, 4M9R
Evidence: physical interaction evidence used in manual assertion (ECO:0000353); intact:EBI-15599029
References: PMID 24065769, PMID 20434985